Organism: Homo sapiens

Regulation collected from pathway and interaction resources:
E2F4 (Transcription factor E2F4) regulates transcription of [this gene product] [HTRIdb; PMID 17531812]
FOXP3 (Forkhead box protein P3) regulates transcription of [this gene product] [HTRIdb; PMID 20554955]
Binding partners, no direction known: CXCR4 [HINT, InnateDB; PMID 17077324, 24094005]

Intercellular roles and location: adhesion, cell surface, ecm, intracellular, plasma membrane, plasma membrane transmembrane, secreted, transmembrane, transmembrane predicted

Target: CD164
Identifier: Q04900
Protein name: Sialomucin core protein 24